EC 2.7.1.19: phosphoribulokinase (BRENDA) (part 2 of 3)
Reaction: ATP + D-ribulose 5-phosphate = ADP + D-ribulose 1,5-bisphosphate

Protein in Rhodoblastus acidophilus: strain 01150 [Rippel 1984]; studied in [Miziorko 2000]
Natural substrates and products in Rhodoblastus acidophilus: D-ribulose 5-phosphate + ATP -> D-ribulose 1,5-diphosphate + ADP [Rippel 1984]
Substrates and products in Rhodoblastus acidophilus: D-ribulose 5-phosphate + ATP -> D-ribulose 1,5-diphosphate + ADP (ATP can be substituted by CTP with reduced activity) [Rippel 1984]; D-ribulose 5-phosphate + ATP -> D-ribulose 1,5-diphosphate + ADP (ATP can be substituted by UTP with reduced activity) [Rippel 1984]; D-ribulose 5-phosphate + ATP -> D-ribulose 1,5-diphosphate + ADP (ATP can be substituted by GTP with reduced activity) [Rippel 1984]; D-ribulose 5-phosphate + ATP -> D-ribulose 1,5-diphosphate + ADP (ATP can be substituted by TTP with reduced activity) [Rippel 1984]; D-ribulose 5-phosphate + ATP -> D-ribulose 1,5-diphosphate + ADP [Miziorko 2000]
Cofactors in Rhodoblastus acidophilus: NADH (activation) [Rippel 1984]; NADH (pH-dependent) [Rippel 1984]
Metals and ions in Rhodoblastus acidophilus: Mg2+ (required) [Rippel 1984]
Activators (+) in Rhodoblastus acidophilus: NADH (strong activator) [Rippel 1984]; NADH [Miziorko 2000]
Inhibitors (-) in Rhodoblastus acidophilus: phosphoenolpyruvate (50% inhibition at 0.32 mM) [Rippel 1984]; phosphoenolpyruvate [Miziorko 2000]
Specific activity in Rhodoblastus acidophilus: 111.2 µmol/min/mg [Rippel 1984]
Subunits in Rhodoblastus acidophilus: overview [Miziorko 2000]; octamer (8 * 32000) [Miziorko 2000]
Molecular weight in Rhodoblastus acidophilus: 248000 Da (sucrose density gradient centrifugation) [Rippel 1984]; 32000 Da (8 * 32000) [Miziorko 2000]
pH optimum in Rhodoblastus acidophilus: 7.6 (presence of NADH) [Rippel 1984]; 8.4 (absence of NADH) [Rippel 1984]
Storage in Rhodoblastus acidophilus: 0-4°C, 100 mM imidazole-HCl buffer, pH 7.0, 10 mM MgCl2, 1 mM EDTA, 1 mM dithioerythritol, 3 months [Rippel 1984]
Purification in Rhodoblastus acidophilus: homogeneity [Rippel 1984]

Protein in Synechococcus sp.: PCC7942 [Wadano 1995, Koyabashi 2003]; studied in [Wadano 1998]
Substrates and products in Synechococcus sp.: D-ribulose 5-phosphate + ATP -> D-ribulose 1,5-diphosphate + ADP [Wadano 1998]
Activators (+) in Synechococcus sp.: dithiothreitol [Koyabashi 2003]
Inhibitors (-) in Synechococcus sp.: dithiobis-(2-nitrobenzoic acid) (complete inactivation, 3 mM ATP protects) [Koyabashi 2003]; H2O2 (complete inactivation, 3 mM ATP protects) [Koyabashi 2003]; 6-phospho-D-gluconate [Wadano 1998]; ADP [Wadano 1998]; D-Ribulose 1,5-diphosphate [Wadano 1998]
Ki in Synechococcus sp.: 0.32 mM for D-ribulose 1,5-bisphosphate (pH 8, 25°C) [Wadano 1998]; 7.72 mM for 6-phospho-D-gluconate (pH 7, 25°C) [Wadano 1998]; 9.32 mM for 6-phospho-D-gluconate (pH 8, 25°C) [Wadano 1998]; 10 mM for D-ribulose 1,5-bisphosphate (pH 8, 25°C) [Wadano 1998]
KM in Synechococcus sp.: 0.09 mM for ATP (pH 8, 25°C) [Wadano 1998]; 0.27 mM for D-ribulose 5-phosphate (pH 8, 25°C) [Wadano 1998]
Specific activity in Synechococcus sp.: 72.6 µmol/min/mg [Wadano 1995, Wadano 1998]; 230 µmol/min/mg [Koyabashi 2003]
Subunits in Synechococcus sp.: tetramer (4 * 44000, SDS-PAGE) [Wadano 1995]
Molecular weight in Synechococcus sp.: 44000 Da (4 * 44000, SDS-PAGE) [Wadano 1995]; 178000 Da (gel filtration) [Wadano 1995]
Purification in Synechococcus sp.: homogeneity [Wadano 1995]

Protein in Brassica sp.: studied in [Saharan 1993]
Natural substrates and products in Brassica sp.: D-ribulose 5-phosphate + ATP -> D-ribulose 1,5-diphosphate + ADP [Saharan 1993]
Metals and ions in Brassica sp.: K+ (required) [Saharan 1993]; Mg2+ (required) [Saharan 1993]; phosphate (activation) [Saharan 1993]
Activators (+) in Brassica sp.: D-glucose 1-phosphate (activation) [Saharan 1993]; D-glucose 6-phosphate (activation) [Saharan 1993]
Inhibitors (-) in Brassica sp.: 6-phospho-D-gluconate [Saharan 1993]; AMP [Saharan 1993]; D-Ribulose 1,5-diphosphate [Saharan 1993]
KM in Brassica sp.: 0.1 mM for ATP [Saharan 1993]; 0.29-0.33 mM for D-ribulose 5-phosphate [Saharan 1993]
Source tissue in Brassica sp.: pod [Saharan 1993]
Subunits in Brassica sp.: tetramer (1 * 48000 + 1 * 47000 + 1 * 41000 + 1 * 33000, SDS-PAGE) [Saharan 1993]
Molecular weight in Brassica sp.: 33000 Da (1 * 48000 + 1 * 47000 + 1 * 41000 + 1 * 33000, SDS-PAGE) [Saharan 1993]; 41000 Da (1 * 48000 + 1 * 47000 + 1 * 41000 + 1 * 33000, SDS-PAGE) [Saharan 1993]; 47000 Da (1 * 48000 + 1 * 47000 + 1 * 41000 + 1 * 33000, SDS-PAGE) [Saharan 1993]; 48000 Da (1 * 48000 + 1 * 47000 + 1 * 41000 + 1 * 33000, SDS-PAGE) [Saharan 1993]; 180000 Da (gel filtration) [Saharan 1993]
pH optimum in Brassica sp.: 8-8.4 [Saharan 1993]

Protein in Trieres chinensis: prk (Q95033) [Michels 2005]
Natural substrates and products in Trieres chinensis: ATP + D-ribulose 5-phosphate -> ADP + D-ribulose 1,5-bisphosphate (part of the Calvin cycle (reductive pentose phosphate pathway), involved in CO2 fixation in photosynthetic organisms) [Michels 2005]
Substrates and products in Trieres chinensis: ATP + D-ribulose 5-phosphate -> ADP + D-ribulose 1,5-bisphosphate [Michels 2005]
Activators (+) in Trieres chinensis: dithiothreitol (reduced form) [Michels 2005]; thioredoxin (reduced form, regulates activity via reversible reduction) [Michels 2005]
Inhibitors (-) in Trieres chinensis: 5,5'-dithiobis(2-nitrobenzoic acid) (DTNB, Ellmans reagent, almost complete inhibition at 0.0045 mM) [Michels 2005]; Cu2+ [Michels 2005]; dithiothreitol (oxidized form) [Michels 2005]; glutathione (oxidized form) [Michels 2005]; inhibited by addition of strong oxidants, reversible by addition of reducing agents [Michels 2005]
KM in Trieres chinensis: 0.084 mM for ATP (pH 8) [Michels 2005]; 0.118 mM for D-ribulose 5-phosphate (pH 8) [Michels 2005]
Specific activity in Trieres chinensis: 300 µmol/min/mg (purified enzyme, pH 8) [Michels 2005]
Localisation in Trieres chinensis: chloroplast [Michels 2005]
Subunits in Trieres chinensis: dimer (2 * 44000, SDS-PAGE, native mass by gel filtration) [Michels 2005]
Molecular weight in Trieres chinensis: 44000 Da (2 * 44000, SDS-PAGE, native mass by gel filtration) [Michels 2005]
Thermal stability in Trieres chinensis: 10 °C (stable for at least 2 h) [Michels 2005]; 25 °C (unstable when assay is performed at 25°C) [Michels 2005]
Cloning in Trieres chinensis: expressed in Escherichia coli [Michels 2005]
Purification in Trieres chinensis: recombinant enzyme [Michels 2005]

Protein in Anabaena cylindrica: studied in [Serra 1989]
Natural substrates and products in Anabaena cylindrica: D-ribulose 5-phosphate + ATP -> D-ribulose 1,5-diphosphate + ADP [Serra 1989]
Substrates and products in Anabaena cylindrica: D-ribulose 5-phosphate + ATP -> D-ribulose 1,5-diphosphate + ADP (ATP can be substituted by CTP with reduced activity) [Serra 1989]; D-ribulose 5-phosphate + ATP -> D-ribulose 1,5-diphosphate + ADP (ATP can be substituted by UTP with reduced activity) [Serra 1989]; D-ribulose 5-phosphate + ATP -> D-ribulose 1,5-diphosphate + ADP (ATP can be substituted by GTP with reduced activity) [Serra 1989]
Metals and ions in Anabaena cylindrica: Ca2+ (no activity) [Serra 1989]; Mg2+ (required) [Serra 1989]; Mn2+ (no activity) [Serra 1989]
Activators (+) in Anabaena cylindrica: thioredoxin (activation by ditiothreitol-reduced thioredoxin, 3.3fold) [Serra 1989]
KM in Anabaena cylindrica: 0.29 mM for D-ribulose 5-phosphate (pH 7.5, 30°C) [Serra 1989]; 1.42 mM for ATP (pH 7.5, 30°C) [Serra 1989]
Specific activity in Anabaena cylindrica: 1.95 µmol/min/mg [Serra 1989]; 15.17 µmol/min/mg (after activation by reduced thioredoxin) [Serra 1989]
Subunits in Anabaena cylindrica: dimer (1 * 43000 + 1 * 26000, SDS-PAGE in presence of 2-mercaptoethanol) [Serra 1989]
Molecular weight in Anabaena cylindrica: 26000 Da (1 * 43000 + 1 * 26000, SDS-PAGE in presence of 2-mercaptoethanol) [Serra 1989]; 43000 Da (1 * 43000 + 1 * 26000, SDS-PAGE in presence of 2-mercaptoethanol) [Serra 1989]; 72000 Da (gel filtration) [Serra 1989]
pH optimum in Anabaena cylindrica: 8.6 [Serra 1989]
Storage in Anabaena cylindrica: -20°C, 50 mM Tris-HCl buffer, pH 8.0, 1 mM 2-mercaptoethanol [Serra 1989]

Protein in Triticum aestivum: studied in [Surek 1985, Kane 2012]
Natural substrates and products in Triticum aestivum: D-ribulose 5-phosphate + ATP -> D-ribulose 1,5-diphosphate + ADP [Surek 1985]
Substrates and products in Triticum aestivum: ATP + D-ribulose 5-phosphate -> ADP + D-ribulose 1,5-bisphosphate [Kane 2012]
Inhibitors (-) in Triticum aestivum: 3-phosphoglycerate (74% inhibition at 6 mM and pH 7.2) [Surek 1985]; daphnetin (i.e. 7,8-dihydroxycoumarin) [Kane 2012]; not inhibited by 7-methyl-8-hydroxycoumarin [Kane 2012]
KM in Triticum aestivum: 0.05-0.08 mM for D-ribulose 5-phosphate (pH 7.8 and pH 6.8, 25°C) [Surek 1985]; 0.07 mM for ATP (pH 7.8 and pH 6.8, 25°C) [Surek 1985]
Specific activity in Triticum aestivum: 900 µmol/min/mg [Surek 1985]
Expression in Triticum aestivum: cold acclimation does not alter the level of phosphoribulokinase mRNA or its enzyme activity [Kane 2012]
Source tissue in Triticum aestivum: leaf [Surek 1985]
Subunits in Triticum aestivum: dimer (SDS-PAGE) [Surek 1985]
Molecular weight in Triticum aestivum: 82800-83000 Da (gel filtration) [Surek 1985]
pH optimum in Triticum aestivum: 8 [Surek 1985]
Storage in Triticum aestivum: 0-4°C, pH 6.8, dithiothreitol, EDTA, 4 weeks [Surek 1985]
Names used in Triticum aestivum: Prk [Kane 2012]

Protein in Halothiobacillus neapolitanus: studied in [MacElroy 1972, Miziorko 2000]
Natural substrates and products in Halothiobacillus neapolitanus: D-ribulose 5-phosphate + ATP -> D-ribulose 1,5-diphosphate + ADP [MacElroy 1972]
Substrates and products in Halothiobacillus neapolitanus: D-ribulose 5-phosphate + ATP -> D-ribulose 1,5-diphosphate + ADP [Miziorko 2000]
Cofactors in Halothiobacillus neapolitanus: NADH (activation) [MacElroy 1972]
Activators (+) in Halothiobacillus neapolitanus: alpha-glycerophosphate (activation) [MacElroy 1972]; D-glucose 6-phosphate (activation) [MacElroy 1972]; glyceraldehyde 3-phosphate (activation) [MacElroy 1972]; glycine (activation) [MacElroy 1972]
Inhibitors (-) in Halothiobacillus neapolitanus: phosphoenolpyruvate [MacElroy 1972, Miziorko 2000]
KM in Halothiobacillus neapolitanus: 0.24 mM for D-ribulose 5-phosphate (30°C) [MacElroy 1972]; 0.71 mM for ATP (30°C) [MacElroy 1972]
Specific activity in Halothiobacillus neapolitanus: 50-125 µmol/min/mg [MacElroy 1972]
pH optimum in Halothiobacillus neapolitanus: 7.9 [MacElroy 1972]; 8.4 (presence of phosphoenolpyruvate) [MacElroy 1972]
pH range in Halothiobacillus neapolitanus: 7-9.2 (no activity above and below) [MacElroy 1972]

Protein in Vaucheria litorea: Q9ATC3 [Rumpho 2009]; studied in [Soule 2012]
Substrates and products in Vaucheria litorea: ATP + D-ribulose 5-phosphate -> ADP + D-ribulose 1,5-bisphosphate [Soule 2012]
Activators (+) in Vaucheria litorea: dithiothreitol (in light-adapted extracts, the presence or absence of reduced dithiothreitol has no significant effect on enzyme activity. However, the dark-adapted extracts incubated with reduced dithiothreitol exhibit a highly significant increase in enzyme activity) [Soule 2012]
Function in Vaucheria litorea: metabolism (Calvin cycle) [Rumpho 2009]
Expression in Vaucheria litorea: up-regulated (maximum expression of prk transcript is detected 6 h postillumination with 78.6fold increases. 2 h into the 12 h dark cycle, prk transcript level is still elevated 31.2fold) [Soule 2012]
Localisation in Vaucheria litorea: plastid [Rumpho 2009]; nucleus [Soule 2012]
Subunits in Vaucheria litorea: x * 38000 Da, Western-blot analysis [Rumpho 2009]
Molecular weight in Vaucheria litorea: 38000 Da (x * 38000 Da, Western-blot analysis) [Rumpho 2009]
pI in Vaucheria litorea: 4.9 (calculated) [Rumpho 2009]
Names used in Vaucheria litorea: phosphoribulokinase [Rumpho 2009]; Prk [Soule 2012]

Protein in Tetradesmus obliquus: green alga [Lazaro 1986]
Natural substrates and products in Tetradesmus obliquus: D-ribulose 5-phosphate + ATP -> D-ribulose 1,5-diphosphate + ADP [Lazaro 1986]
Specific activity in Tetradesmus obliquus: 148 µmol/min/mg (high MW form) [Lazaro 1986]; 204 µmol/min/mg (low MW form) [Lazaro 1986]
Subunits in Tetradesmus obliquus: dimer (2 * 42000, low MW form, SDS-PAGE) [Lazaro 1986]; dodecamer (8 * 39000 + 4 * 42000, high MW form, SDS-PAGE) [Lazaro 1986]
Molecular weight in Tetradesmus obliquus: 39000 Da (8 * 39000 + 4 * 42000, high MW form, SDS-PAGE) [Lazaro 1986]; 42000 Da (2 * 42000, low MW form, SDS-PAGE) [Lazaro 1986]; 42000 Da (8 * 39000 + 4 * 42000, high MW form, SDS-PAGE) [Lazaro 1986]; 82800-83000 Da (low MW form, low speed sedimentation equilibrium centrifugation) [Lazaro 1986]; 470000 Da (high MW form, low speed sedimentation equilibrium centrifugation) [Lazaro 1986]
Purification in Tetradesmus obliquus: homogeneity [Lazaro 1986]

Protein in Heterosigma akashiwo: marine chromophytic alga [Hariharan 1998]; studied in [Miziorko 2000]
Substrates and products in Heterosigma akashiwo: D-ribulose 5-phosphate + ATP -> D-ribulose 1,5-diphosphate + ADP [Hariharan 1998, Miziorko 2000]
Activators (+) in Heterosigma akashiwo: dithiothreitol (above 0.5 mM) [Hariharan 1998]
KM in Heterosigma akashiwo: 0.208 mM for ATP (pH 8, 25°C) [Hariharan 1998]; 0.226 mM for D-ribulose 5-phosphate (pH 8, 25°C) [Hariharan 1998]
Specific activity in Heterosigma akashiwo: 217.8 µmol/min/mg [Hariharan 1998]
Subunits in Heterosigma akashiwo: tetramer (4 * 53000, SDS-PAGE) [Hariharan 1998]; overview [Miziorko 2000]
Molecular weight in Heterosigma akashiwo: 53000 Da (4 * 53000, SDS-PAGE) [Hariharan 1998]; 214000 Da [Hariharan 1998]
Purification in Heterosigma akashiwo: 300fold [Hariharan 1998]

Protein in Euglena gracilis: PRK (Q24LT0) [Petersen 2006]; studied in [Maberly 2009]
Substrates and products in Euglena gracilis: D-ribulose 5-phosphate + ATP -> D-ribulose 1,5-diphosphate + ADP [Petersen 2006]; ATP + D-ribulose 5-phosphate -> ADP + D-ribulose 1,5-bisphosphate [Maberly 2009]
Cofactors in Euglena gracilis: ATP [Petersen 2006]
Inhibitors (-) in Euglena gracilis: chloroplast protein 12 [Maberly 2009]
Specific activity in Euglena gracilis: 0.306 µmol/min/mg (crude extract) [Maberly 2009]
Function in Euglena gracilis: metabolism (Calvin cycle enzyme) [Maberly 2009]
Expression in Euglena gracilis: the enzyme is not influenced by dithiothreitol and NADPH [Maberly 2009]
Localisation in Euglena gracilis: plastid [Petersen 2006]
Names used in Euglena gracilis: Prk [Petersen 2006, Maberly 2009]; phosphoribulokinase [Maberly 2009]

Protein in Asterionella formosa: studied in [Maberly 2009]
Substrates and products in Asterionella formosa: ATP + D-ribulose 5-phosphate -> ADP + D-ribulose 1,5-bisphosphate [Maberly 2009]
Inhibitors (-) in Asterionella formosa: chloroplast protein 12 [Maberly 2009]
Specific activity in Asterionella formosa: 0.018 µmol/min/mg (crude extract) [Maberly 2009]; 0.031 µmol/min/mg (crude extract) [Maberly 2009]
Function in Asterionella formosa: metabolism (Calvin cycle enzyme) [Maberly 2009]
Expression in Asterionella formosa: the enzyme is not influenced by dithiothreitol and NADPH [Maberly 2009]; the enzyme is not influenced by NADPH [Maberly 2009]; up-regulated (the enzyme is downpregulated by dithiothreitol) [Maberly 2009]
Names used in Asterionella formosa: phosphoribulokinase [Maberly 2009]; Prk [Maberly 2009]

Protein in Monoraphidium minutum: studied in [Lin 1992]
Natural substrates and products in Monoraphidium minutum: D-ribulose 5-phosphate + ATP -> D-ribulose 1,5-diphosphate + ADP [Lin 1992]
Specific activity in Monoraphidium minutum: 197.5 µmol/min/mg [Lin 1992]
Subunits in Monoraphidium minutum: dimer (1 * 40000 + 1 * 41000, nonidentical, SDS-PAGE) [Lin 1992]
Molecular weight in Monoraphidium minutum: 40000 Da (1 * 40000 + 1 * 41000, nonidentical, SDS-PAGE) [Lin 1992]; 41000 Da (1 * 40000 + 1 * 41000, nonidentical, SDS-PAGE) [Lin 1992]; 82800-83000 Da (gel filtration) [Lin 1992]
pI in Monoraphidium minutum: 5.1 (non-denaturatung isoelectric focusing) [Lin 1992]
Storage in Monoraphidium minutum: -80°C, 10 mM bicine-KOH buffer, pH 7.8, 100 mM KCl, 5 mM dithiothreitol, several months [Lin 1992]
Purification in Monoraphidium minutum: homogeneity [Lin 1992]

Protein in Rhodobacter capsulatus: studied in [Tabita 1980, Miziorko 2000]
Natural substrates and products in Rhodobacter capsulatus: D-ribulose 5-phosphate + ATP -> D-ribulose 1,5-diphosphate + ADP [Tabita 1980]
Substrates and products in Rhodobacter capsulatus: D-ribulose 5-phosphate + ATP -> D-ribulose 1,5-diphosphate + ADP [Miziorko 2000]
Activators (+) in Rhodobacter capsulatus: NADH (0.6 mM) [Tabita 1980]; NADH [Miziorko 2000]
Specific activity in Rhodobacter capsulatus: 48.7 µmol/min/mg [Tabita 1980]
Subunits in Rhodobacter capsulatus: hexamer (6 * 36000, SDS-PAGE) [Tabita 1980, Miziorko 2000]; overview [Miziorko 2000]
Molecular weight in Rhodobacter capsulatus: 36000 Da (6 * 36000, SDS-PAGE) [Tabita 1980, Miziorko 2000]; 200000-230000 Da (sucrose densitiy gradient centrifugation, gel filtration, PAGE) [Tabita 1980]

Protein in Aulacoseira granulata: studied in [Maberly 2009]
Substrates and products in Aulacoseira granulata: ATP + D-ribulose 5-phosphate -> ADP + D-ribulose 1,5-bisphosphate [Maberly 2009]
Inhibitors (-) in Aulacoseira granulata: chloroplast protein 12 [Maberly 2009]
Specific activity in Aulacoseira granulata: 0.069 µmol/min/mg (crude extract) [Maberly 2009]
Function in Aulacoseira granulata: metabolism (Calvin cycle enzyme) [Maberly 2009]
Expression in Aulacoseira granulata: the enzyme is downregulated by NADPH [Maberly 2009]; up-regulated (the enzyme is upregulated by dithiothreitol) [Maberly 2009]
Names used in Aulacoseira granulata: phosphoribulokinase [Maberly 2009]; Prk [Maberly 2009]

Protein in Bumilleriopsis peterseniana: studied in [Maberly 2009]
Substrates and products in Bumilleriopsis peterseniana: ATP + D-ribulose 5-phosphate -> ADP + D-ribulose 1,5-bisphosphate [Maberly 2009]
Inhibitors (-) in Bumilleriopsis peterseniana: chloroplast protein 12 [Maberly 2009]
Specific activity in Bumilleriopsis peterseniana: 0.074 µmol/min/mg (crude extract) [Maberly 2009]
Function in Bumilleriopsis peterseniana: metabolism (Calvin cycle enzyme) [Maberly 2009]
Expression in Bumilleriopsis peterseniana: the enzyme is not influenced by NADPH [Maberly 2009]; up-regulated (the enzyme is upregulated by dithiothreitol) [Maberly 2009]
Names used in Bumilleriopsis peterseniana: phosphoribulokinase [Maberly 2009]; Prk [Maberly 2009]

Protein in Dinobryon sociale: studied in [Maberly 2009]
Substrates and products in Dinobryon sociale: ATP + D-ribulose 5-phosphate -> ADP + D-ribulose 1,5-bisphosphate [Maberly 2009]
Inhibitors (-) in Dinobryon sociale: chloroplast protein 12 [Maberly 2009]
Specific activity in Dinobryon sociale: 0.075 µmol/min/mg (crude extract) [Maberly 2009]
Function in Dinobryon sociale: metabolism (Calvin cycle enzyme) [Maberly 2009]
Expression in Dinobryon sociale: the enzyme is not influenced by NADPH [Maberly 2009]; up-regulated (the enzyme is upregulated by dithiothreitol) [Maberly 2009]
Names used in Dinobryon sociale: phosphoribulokinase [Maberly 2009]; Prk [Maberly 2009]

Protein in Emiliania huxleyi: studied in [Maberly 2009]
Substrates and products in Emiliania huxleyi: ATP + D-ribulose 5-phosphate -> ADP + D-ribulose 1,5-bisphosphate [Maberly 2009]
Inhibitors (-) in Emiliania huxleyi: chloroplast protein 12 [Maberly 2009]
Specific activity in Emiliania huxleyi: 0.029 µmol/min/mg (crude extract) [Maberly 2009]
Function in Emiliania huxleyi: metabolism (Calvin cycle enzyme) [Maberly 2009]
Expression in Emiliania huxleyi: the enzyme is not influenced by dithiothreitol [Maberly 2009]; up-regulated (the enzyme is upregulated by NADPH) [Maberly 2009]
Names used in Emiliania huxleyi: phosphoribulokinase [Maberly 2009]; Prk [Maberly 2009]

Protein in Fistulifera pelliculosa: studied in [Maberly 2009]
Substrates and products in Fistulifera pelliculosa: ATP + D-ribulose 5-phosphate -> ADP + D-ribulose 1,5-bisphosphate [Maberly 2009]
Inhibitors (-) in Fistulifera pelliculosa: chloroplast protein 12 [Maberly 2009]
Specific activity in Fistulifera pelliculosa: 0.176 µmol/min/mg (crude extract) [Maberly 2009]
Function in Fistulifera pelliculosa: metabolism (Calvin cycle enzyme) [Maberly 2009]
Expression in Fistulifera pelliculosa: down-regulated (the enzyme is downregulated by NADPH) [Maberly 2009]; the enzyme is not influenced by dithiothreitol [Maberly 2009]
Names used in Fistulifera pelliculosa: phosphoribulokinase [Maberly 2009]; Prk [Maberly 2009]

Protein in Mallomonas caudata: studied in [Maberly 2009]
Substrates and products in Mallomonas caudata: ATP + D-ribulose 5-phosphate -> ADP + D-ribulose 1,5-bisphosphate [Maberly 2009]
Inhibitors (-) in Mallomonas caudata: chloroplast protein 12 [Maberly 2009]
Specific activity in Mallomonas caudata: 0.04 µmol/min/mg (crude extract) [Maberly 2009]
Function in Mallomonas caudata: metabolism (Calvin cycle enzyme) [Maberly 2009]
Expression in Mallomonas caudata: down-regulated (the enzyme is downregulated by NADPH) [Maberly 2009]; up-regulated (the enzyme is strongly upregulated by dithiothreitol) [Maberly 2009]
Names used in Mallomonas caudata: phosphoribulokinase [Maberly 2009]; Prk [Maberly 2009]

Protein in Porphyridium purpureum: studied in [Maberly 2009]
Substrates and products in Porphyridium purpureum: ATP + D-ribulose 5-phosphate -> ADP + D-ribulose 1,5-bisphosphate [Maberly 2009]
Inhibitors (-) in Porphyridium purpureum: chloroplast protein 12 [Maberly 2009]
Specific activity in Porphyridium purpureum: 0.563 µmol/min/mg (crude extract) [Maberly 2009]
Function in Porphyridium purpureum: metabolism (Calvin cycle enzyme) [Maberly 2009]
Expression in Porphyridium purpureum: down-regulated (the enzyme is downregulated by NADPH) [Maberly 2009]; the enzyme is not influenced by dithiothreitol [Maberly 2009]
Names used in Porphyridium purpureum: phosphoribulokinase [Maberly 2009]; Prk [Maberly 2009]

Protein in Pseudocharaciopsis ovalis: studied in [Maberly 2009]
Substrates and products in Pseudocharaciopsis ovalis: ATP + D-ribulose 5-phosphate -> ADP + D-ribulose 1,5-bisphosphate [Maberly 2009]
Inhibitors (-) in Pseudocharaciopsis ovalis: chloroplast protein 12 [Maberly 2009]
Specific activity in Pseudocharaciopsis ovalis: 0.097 µmol/min/mg (crude extract) [Maberly 2009]
Function in Pseudocharaciopsis ovalis: metabolism (Calvin cycle enzyme) [Maberly 2009]
Expression in Pseudocharaciopsis ovalis: the enzyme is downregulated by NADPH [Maberly 2009]; up-regulated (the enzyme is strongly upregulated by dithiothreitol) [Maberly 2009]
Names used in Pseudocharaciopsis ovalis: phosphoribulokinase [Maberly 2009]; Prk [Maberly 2009]

Protein in Staurastrum cingulum: studied in [Maberly 2009]
Substrates and products in Staurastrum cingulum: ATP + D-ribulose 5-phosphate -> ADP + D-ribulose 1,5-bisphosphate [Maberly 2009]
Inhibitors (-) in Staurastrum cingulum: chloroplast protein 12 [Maberly 2009]
Specific activity in Staurastrum cingulum: 0.198 µmol/min/mg (crude extract) [Maberly 2009]
Function in Staurastrum cingulum: metabolism (Calvin cycle enzyme) [Maberly 2009]
Expression in Staurastrum cingulum: the enzyme is not influenced by NADPH [Maberly 2009]; up-regulated (the enzyme is strongly upregulated by dithiothreitol) [Maberly 2009]
Names used in Staurastrum cingulum: phosphoribulokinase [Maberly 2009]; Prk [Maberly 2009]

Protein in Synechococcus elongatus: Synpcc7942_0977 (Q31PL2) [Yu 2020]
Natural substrates and products in Synechococcus elongatus: ATP + D-ribulose 5-phosphate -> ADP + D-ribulose 1,5-bisphosphate (phosphoribulokinase (PRK) is an essential enzyme of the Calvin-Benson-Bassham cycle in photosynthesis) [Yu 2020]
Substrates and products in Synechococcus elongatus: ATP + D-ribulose 5-phosphate -> ADP + D-ribulose 1,5-bisphosphate (the ATP binding site is disrupted in the oxidized enzyme (PRK), whereas the D-ribulose 5-phosphate binding site is occupied by oxidized chloroplast protein CP12 in the glyceraldehyde-3-phosphate dehydrogenase/CP12/PRK complex) [Yu 2020]
Function in Synechococcus elongatus: metabolism (phosphoribulokinase (PRK) is an essential enzyme of the Calvin-Benson-Bassham cycle in photosynthesis. The oxyphototrophic phosphoribulokinase (PRK) is redox-regulated and can be further regulated by reversible association with both glyceraldehyde-3-phosphate dehydrogenase (GAPDH) and oxidized chloroplast protein CP12. The resulting GAPDH/CP12/PRK complex is central in the regulation of the Calvin-Benson-Bassham cycle) [Yu 2020]
Crystal structure in Synechococcus elongatus: sitting-drop vapor diffusion method at 18°C, crystal structure of the enzyme in complex with ADP and glucose-6-phosphate [Yu 2020]
Cloning in Synechococcus elongatus: expression in Escherichia coli BL21 (DE3) [Yu 2020]
Names used in Synechococcus elongatus: Prk [Yu 2020]; SePRK [Yu 2020]; synpcc7942_0977 [Yu 2020]

Protein in Prochloron didemni: green unicellar alga [Berhow 1983]
Natural substrates and products in Prochloron didemni: D-ribulose 5-phosphate + ATP -> D-ribulose 1,5-diphosphate + ADP (key enzyme in reductive pentose-phosphate cycle) [Berhow 1983]
Substrates and products in Prochloron didemni: D-ribulose 5-phosphate + ATP -> D-ribulose 1,5-diphosphate + ADP [Berhow 1983]
Specific activity in Prochloron didemni: 1.18 µmol/min/mg [Berhow 1983]
Subunits in Prochloron didemni: x * 18800 + x * 57500, SDS-PAGE [Berhow 1983]
Molecular weight in Prochloron didemni: 18800 Da (x * 18800 + x * 57500, SDS-PAGE) [Berhow 1983]; 57500 Da (x * 18800 + x * 57500, SDS-PAGE) [Berhow 1983]; 520000 Da (sucrose density gradient centrifugation) [Berhow 1983]

Protein in Gossypium hirsutum: cultivar 108-F [Babadzhanova 2006]
Natural substrates and products in Gossypium hirsutum: D-ribulose 5-phosphate + ATP -> D-ribulose 1,5-diphosphate + ADP [Babadzhanova 2006]
Substrates and products in Gossypium hirsutum: D-ribose 5-phosphate + ATP -> D-ribose 1,5-diphosphate + ADP (product: PRK activity of multienzyme complexes is higher with D-ribose-5-phosphate and ATP than in the presence of D-ribulose 5-phosphate) [Babadzhanova 2006]
Cofactors in Gossypium hirsutum: ATP [Babadzhanova 2006]
Activators (+) in Gossypium hirsutum: D-ribose 5-phosphate (11% increase of activity) [Babadzhanova 2006]
Source tissue in Gossypium hirsutum: leaf [Babadzhanova 2006]
Purification in Gossypium hirsutum: Sephadex G-50 column gel filtration and DEAE cellulose column chromatography [Babadzhanova 2006]
Names used in Gossypium hirsutum: Prk [Babadzhanova 2006]

Protein in Alexandrium minutum: studied in [Maberly 2009]
Substrates and products in Alexandrium minutum: ATP + D-ribulose 5-phosphate -> ADP + D-ribulose 1,5-bisphosphate [Maberly 2009]
Inhibitors (-) in Alexandrium minutum: chloroplast protein 12 [Maberly 2009]
Specific activity in Alexandrium minutum: 0.331 µmol/min/mg (crude extract) [Maberly 2009]
Function in Alexandrium minutum: metabolism (Calvin cycle enzyme) [Maberly 2009]
Expression in Alexandrium minutum: the enzyme is not influenced by dithiothreitol and NADPH [Maberly 2009]
Names used in Alexandrium minutum: phosphoribulokinase [Maberly 2009]; Prk [Maberly 2009]

Protein in Cyanophora paradoxa: studied in [Maberly 2009]
Substrates and products in Cyanophora paradoxa: ATP + D-ribulose 5-phosphate -> ADP + D-ribulose 1,5-bisphosphate [Maberly 2009]
Inhibitors (-) in Cyanophora paradoxa: chloroplast protein 12 [Maberly 2009]
Specific activity in Cyanophora paradoxa: 0.62 µmol/min/mg (crude extract) [Maberly 2009]
Function in Cyanophora paradoxa: metabolism (Calvin cycle enzyme) [Maberly 2009]
Expression in Cyanophora paradoxa: the enzyme is not influenced by NADPH and dithiothreitol [Maberly 2009]
Names used in Cyanophora paradoxa: phosphoribulokinase [Maberly 2009]; Prk [Maberly 2009]

References:
[Lin 1992] Lin, M.; Turpin, D.H. Purification and molecular and immunological characterization of a unique phosphoribulokinase from the green alga Selenastrum minutum (1992), Plant Physiol., 98, 82-88.
[Serra 1989] Serra, J.L.; Llama, M.J.; Rowell, P.; Stewart, W.D.P. Purification and characterization of phosphoribulokinase from the N2-fixing cyanobacterium Anabaena cylindrica (1989), Plant Sci., 59, 1-9.
[Lazaro 1986] Lazaro, J.J.; Sutton, C.W.; Nicholson, S.; Powls, R. Characterisation of two forms of phosphoribulokinase isolated from the green alga, Scenedesmus obliquus (1986), Eur. J. Biochem., 156, 423-429.
[Surek 1985] Surek, B.; Heilbronn, A.; Austen, A.; Latzko, E. Purification and characterization of phosphoribulokinase from wheat leaves (1985), Planta, 165, 507-512.
[Rippel 1984] Rippel, S.; Bowien, B. Phosphoribulokinase from Rhodospseudomonas acidophila (1984), Arch. Microbiol., 139, 207-212.
[Berhow 1983] Berhow, M.A.; McFadden, B.A. Ribulose 1,5-bisphosphate carboxylase and phosphoribulokinase in Prochloron (1983), Planta, 158, 281-287.
[Tabita 1980] Tabita, F.R. Pyridine nucleotide control and subunit structure of phosphoribulokinase from photosynthetic bacteria (1980), J. Bacteriol., 143, 1275-1280.
[MacElroy 1972] MacElroy, R.D.; Mack, H.M.; Johnson, E.J. Properties of phosphoribulokinase from Thiobacillus neapolitanus (1972), J. Bacteriol., 112, 532-538.
[Saharan 1993] Saharan, M.M.R.; Singh, R. Purification and characterization of phosphoribulokinase from immature pods of Brassica (1993), J. Plant Biochem. Biotechnol., 2, 121-124.
[Wadano 1995] Wadano, A.; Kamata, Y.; Iwaki, T.; Nishikawa, K.; Hirahashi, T. Purification and characterization of phosphoribulokinase from the cyanobacterium Synechococcus PCC7942 (1995), Plant Cell Physiol., 36, 1381-1385.
[Hariharan 1998] Hariharan, T.; Johnson, P.J.; Cattolico, R.A. Purification and characterization of phosphoribulokinase from the marine chromophytic alga Heterosigma carterae (1998), Plant Physiol., 117, 321-329.
[Koyabashi 2003] Koyabashi, D.; Tamoi, M.; Iwaki, T.; Shigeoka, S; Wadano, A. Molecular characterization and redox regulation of phosphoribulokinase from the cyanobacterium Synechococcus sp. PCC 7942 (2003), Plant Cell Physiol., 44, 269-276.
[Miziorko 2000] Miziorko, H.M. Phosphoribulokinase: current perspectives on the structure/function basis for regulation and catalysis (2000), Adv. Enzymol. Relat. Areas Mol. Biol., 74, 95-127.
[Wadano 1998] Wadano, A.; Nishikawa, K.; Hirashi, T.; Satoh, R.; Kwaki, T. Reaction mechanism of phosphoribulokinase from a cyanobacterium, Synechococcus PCC7942 (1998), Photosynth. Res., 56, 27-33.
[Michels 2005] Michels, A.K.; Wedel, N.; Kroth, P.G. Diatom plastids possess a phosphoribulokinase with an altered regulation and no oxidative pentose phosphate pathway (2005), Plant Physiol., 137, 911-920.
[Petersen 2006] Petersen, J.; Teich, R.; Brinkmann, H.; Cerff, R. A "green" phosphoribulokinase in complex algae with red plastids: evidence for a single secondary endosymbiosis leading to haptophytes, cryptophytes, heterokonts, and dinoflagellates (2006), J. Mol. Evol., 62, 143-157.
[Babadzhanova 2006] Babadzhanova, M.P.; Babadzhanova, M.A.; Aliev, K.A. Developmental changes in the activities of enzymes of free multienzyme complexes involved in the Benson-Calvin cycle (2006), Russ. J. Plant Physiol., 53, 32-38.
[Maberly 2009] Maberly, S.C.; Courcelle, C.; Groben, R.; Gontero, B. Phylogenetically-based variation in the regulation of the Calvin cycle enzymes, phosphoribulokinase and glyceraldehyde-3-phosphate dehydrogenase, in algae (2009), J. Exp. Bot., 61, 735-745.
[Rumpho 2009] Rumpho, M.E.; Pochareddy, S.; Worful, J.M.; Summer, E.J.; Bhattacharya, D.; Pelletreau, K.N.; Tyler, M.S.; Lee, J.; Manhart, J.R.; Soule, K.M. Molecular characterization of the calvin cycle enzyme phosphoribulokinase in the stramenopile alga Vaucheria litorea and the plastid hosting mollusc Elysia chlorotica (2009), Mol. Plant, 2, 1384-1396.
[Kane 2012] Kane, K.; Moheb, A.; Fukushi, Y.; Roy, R.; Huener, N.P.; Ibrahim, R.K.; Sarhan, F. Daphnetin methylation stabilizes the activity of phosphoribulokinase in wheat during cold acclimation (2012), Biochem. Cell Biol., 90, 657-666.
[Soule 2012] Soule, K.; Rumpho, M. Light-regulated photosynthetic gene expression and phosphoribulokinase enzyme activity in the heterokont alga Vaucheria litorea (Xanthophyceae) and its symbiotic molluskan partner Elysia chlorotica (Gastropoda) (2012), J. Phycol., 48, 373-383.
[Yu 2020] Yu, A.; Xie, Y.; Pan, X.; Zhang, H.; Cao, P.; Su, X.; Chang, W.; Li, M. Photosynthetic phosphoribulokinase structures enzymatic mechanisms and the redox regulation of the Calvin-Benson-Bassham cycle (2020), Plant Cell, 32, 1556-1573 .